The proposed mechanism of Nrf2 in osteoporosis
Nrf2 Mitigates RANKL and M-CSF Induced Osteoclast Differentiation via ROS-Dependent Mechanisms. Yang Yang, et al. Antioxidants (Basel). 2023 Dec;12(12). PMC10740485, F7

Schematic illustration of the proposed mechanism of Nrf2 in osteoporosis. During the process of differentiation, the modulation of antioxidant enzyme expression can be achieved by suppressing the expression of Nrf2 in cells. This suppression subsequently results in an elevation in intracellular ROS levels and activation of the c-FOS/NFATc1 signaling pathway, thereby facilitating osteoclast differentiation. Notably, the inhibition of intracellular ROS levels and c-FOS phosphorylation can effectively impede the augmented osteoclast differentiation induced by Nrf2 deletion. This finding suggests that Nrf2 possesses the ability to hinder c-FOS expression by suppressing cellular ROS levels, thereby exerting an inhibitory effect on differentiation. Arrow and dotted arrow represent positive regulation, Flat-headed arrow and Flat-headed dotted arrow represent negative regulation, hollow dotted arrow represents stepwise positive activation and red “X” represents depression

Text mining of the figure suggests these Homo sapiens genes: TRAF6, 100187907, NFATC1, DCSTAMP
